# FAD-dependent urate hydroxylase
KEGG ortholog K16839
Symbol: hpxO
EC: 1.14.13.113

## Reactions catalysed
  Urate + NADH + H+ + Oxygen <=> 5-Hydroxyisourate + NAD+ + H2O (R09514)

## Pathways
  Purine metabolism (map00230)
  Metabolic pathways (map01100)
  Microbial metabolism in diverse environments (map01120)

## Modules
  Purine degradation, xanthine => urea (M00546)

## Functional classification
  Enzymes > 1. Oxidoreductases > 1.14  Acting on paired donors, with incorporation or reduction of molecular oxygen > 1.14.13  With NADH or NADPH as one donor, and incorporation of one atom of oxygen into the other donor > 1.14.13.113  FAD-dependent urate hydroxylase

## Cross-references
  COG: COG0654
  GO: 0102099

## References
  O'Leary SE et al. Biochemical characterization of the HpxO enzyme from Klebsiella pneumoniae, a novel FAD-dependent urate oxidase. Biochemistry 48:3033-5 (2009) doi:10.1021/bi900160b
  Pope SD et al. Purine utilization by Klebsiella oxytoca M5al: genes for ring-oxidizing and -opening enzymes. J Bacteriol 191:1006-17 (2009) doi:10.1128/JB.01281-08
